Genes modulated by the expression of IFITM1, 2, and 3 in HFF-1 cells
IFITMs exhibit antiviral activity against Chikungunya and Zika virus infection via the alteration of TLRs and RLRs signaling pathways. Nuttamonpat Gumpangseth, et al. Sci Rep. 2025;15(NA). PMC12056003, F4

Summary of genes modulated by the expression of IFITM1, 2, and 3 in HFF-1 cells. Three main pathways of the antiviral innate immune response, TRL signaling pathway, RLR signaling pathway, and IFNs signaling pathway were shown. The up arrow represents the upregulation of the gene while the down arrow represents downregulation and – represents the gene with no effect. Purple arrow state gene effect by IFITM1, brown arrow state gene effect by IFITM2, and red arrow state gene effect by IFITM3. Figure was created using Keynote version 9.1 (https://www.apple.com/keynote/)

Text mining of the figure suggests these Homo sapiens genes: TRIM25, NCAM1, TAM, CYLD, TLR7, IFIH1, MAVS, TANK, TBKBP1, TRAF3, TRADD, TBK1, CARD9, BCL10, IFNAR2, IFNAR1, IFNLR1, TYK2, JAK1, TLR8, TLR3, STAT1, STAT2, TLR9, IRF9, DDX3X, IFNA1, IFNA2, SUGT1, MYD88, IRAK1, TRAF6, IRF3, IRF7, TAB1, TAB2, MAP3K7, MKKS, MAP2K1, IRF5, TNF, MX1
